MNXR171320: diphosphoinositol-polyphosphate diphosphatase

Reaction: 1D-myo-inositol 1,3,4,5,6-pentakisphosphate + H(+) + phosphate = 5-diphospho-1D-myo-inositol 1,3,4,6-tetrakisphosphate + H2O
Mass and charge balanced.
Compounds:
- 1D-myo-inositol 1,3,4,5,6-pentakisphosphate (MNXM1104075; chebi:57733), C6H7O21P5, charge -10, SMILES O=P([O-])([O-])O[C@@H]1[C@@H](OP(=O)([O-])[O-])[C@H](OP(=O)([O-])[O-])[C@H](O)[C@H](OP(=O)([O-])[O-])[C@H]1OP(=O)([O-])[O-]
- H(+) (MNXM1; mnx:PROTON), H, charge 1, SMILES [H+]
- phosphate (MNXM9; chebi:43474), HO4P, charge -2, SMILES [H]OP(=O)([O-])[O-]
- 5-diphospho-1D-myo-inositol 1,3,4,6-tetrakisphosphate (MNXM14863; chebi:142939), C6H7O24P6, charge -11, SMILES O=P([O-])([O-])O[C@@H]1[C@@H](OP(=O)([O-])OP(=O)([O-])[O-])[C@H](OP(=O)([O-])[O-])[C@@H](OP(=O)([O-])[O-])[C@@H](O)[C@H]1OP(=O)([O-])[O-]
- H2O (WATER; mnx:WATER), H2O, charge 0, SMILES [H]O[H]
EC numbers: 3.6.1.52 (diphosphoinositol-polyphosphate diphosphatase)

The same reaction in each source database:
- Rhea 59500: 5-diphospho-1D-myo-inositol 1,3,4,6-tetrakisphosphate + H2O = 1D-myo-inositol 1,3,4,5,6-pentakisphosphate + phosphate + H(+)
